N(7)-methylguanine-tRNA biosynthesis in Shewanella baltica (strain OS155 / ATCC BAA-1091)

Class: tRNA modification

Member: tRNA (guanine-N(7)-)-methyltransferase, gene trmB (Sbal_3038), UniProt A3D707, EC 2.1.1.33
  guanosine(46) in tRNA + S-adenosyl-L-methionine = N(7)-methylguanosine(46) in tRNA + S-adenosyl-L-homocysteine [RHEA:42708]
  Evidence for the pathway: by sequence model
